MNXR176685: RXN-13415.c

Reaction: 2 H(+) + propane-1,3-diamine + a [deoxyhypusine synthase]-N-(4-aminobutylidene)-lysine = dehydrospermidine + Protein-L-lysine
Mass and charge balanced.

The same reaction in each source database:
- ModelSEED rxn23657 (RXN-13415.c): Dehydrospermidine + Protein-L-lysine = 1,3-Propanediamine + N-4-aminobutylidene-enzyme-lysine
